Organism: Homo sapiens
Source: UniProt family, subfamily

Members (8):
- CRYZ, CRYZL1, MECR, PTGR3, RTN4IP1, TP53I3, VAT1, VAT1L

Category: Quinone oxidoreductase